1-(beta-D-galactosyl)-N-dodecanoylsphing-4-enine + cholesterol = cholesteryl 3-beta-D-galactoside + N-dodecanoylsphing-4-enine
Rhea reaction RHEA:70255

Left side:
- 1-(beta-D-galactosyl)-N-dodecanoylsphing-4-enine [β-D-galactosyl-N-(dodecanoyl)sphingosine]: CHEBI:73432; formula C36H69NO8, charge 0; SMILES CCCCCCCCCCCCC/C=C/[C@@H](O)[C@H](CO[C@@H]1O[C@H](CO)[C@H](O)[C@H](O)[C@H]1O)NC(=O)CCCCCCCCCCC
- cholesterol: CHEBI:16113; formula C27H46O, charge 0; SMILES CC(C)CCC[C@@H](C)[C@H]1CC[C@H]2[C@@H]3CC=C4C[C@@H](O)CC[C@]4(C)[C@H]3CC[C@]12C
Right side:
- cholesteryl 3-beta-D-galactoside [cholesteryl β-D-galactoside]: CHEBI:189066; formula C33H56O6, charge 0; SMILES CC(C)CCC[C@@H](C)[C@H]1CC[C@H]2[C@@H]3CC=C4C[C@@H](O[C@@H]5O[C@H](CO)[C@H](O)[C@H](O)[C@H]5O)CC[C@]4(C)[C@H]3CC[C@]12C
- N-dodecanoylsphing-4-enine [N-dodecanoylsphingosine]: CHEBI:72956; formula C30H59NO3, charge 0; SMILES CCCCCCCCCCCCC/C=C/[C@@H](O)[C@H](CO)NC(=O)CCCCCCCCCCC
Reaction SMILES (left to right): CCCCCCCCCCCCC/C=C/[C@@H](O)[C@H](CO[C@@H]1O[C@H](CO)[C@H](O)[C@H](O)[C@H]1O)NC(=O)CCCCCCCCCCC.[H][C@@]12C/C=C3/C[C@@H](O)CC[C@]3(C)[C@@]1([H])CC[C@@]1(C)[C@@]2([H])CC[C@]1([H])[C@H](C)CCCC(C)C>>[H][C@@]12CC=C3C[C@@H](O[C@@H]4O[C@H](CO)[C@H](O)[C@H](O)[C@H]4O)CC[C@]3(C)[C@@]1([H])CC[C@@]1(C)[C@@]2([H])CC[C@]1([H])[C@H](C)CCCC(C)C.CCCCCCCCCCCCC/C=C/[C@@H](O)[C@H](CO)NC(=O)CCCCCCCCCCC
Status: approved, chemically balanced.
Specific form of: a beta-D-galactosyl-(1<->1')-N-acylsphing-4-enine + cholesterol = cholesteryl 3-beta-D-galactoside + an N-acylsphing-4-enine (RHEA:70235)

Enzymes curated in Swiss-Prot (9 proteins, 7 organisms):
- Homo sapiens (Human): GBA1, Lysosomal acid glucosylceramidase (P04062; physiological direction left-to-right and right-to-left; experimental; PMID:32144204); GBA2, Non-lysosomal glucosylceramidase (Q9HCG7; physiological direction left-to-right and right-to-left; experimental; PMID:32144204)
- Bos taurus (Bovine): GBA1, Lysosomal acid glucosylceramidase (Q2KHZ8; physiological direction left-to-right and right-to-left; by similarity)
- Mus musculus (Mouse): Gba1, Lysosomal acid glucosylceramidase (P17439; physiological direction left-to-right and right-to-left; by similarity); Gba2, Non-lysosomal glucosylceramidase (Q69ZF3; physiological direction left-to-right and right-to-left; by similarity)
- Pan troglodytes (Chimpanzee): GBA1, Lysosomal acid glucosylceramidase (Q9BDT0; physiological direction left-to-right and right-to-left; by similarity)
- Pongo abelii (Sumatran orangutan) (Pongo pygmaeus abelii): GBA1, Lysosomal acid glucosylceramidase (Q5R8E3; physiological direction left-to-right and right-to-left; by similarity)
- Rattus norvegicus (Rat): Gba2, Non-lysosomal glucosylceramidase (Q5M868; physiological direction left-to-right and right-to-left; by similarity)
- Sus scrofa (Pig): GBA1, Lysosomal acid glucosylceramidase (Q70KH2; physiological direction left-to-right and right-to-left; by similarity)

Literature: PMID:32144204
